MNXR165746: reaction in the MetaNetX namespace

Reaction: Fe(II)-[cytochrome c] + Fe(3+) = Fe(III)-[cytochrome c] + Fe(2+)
Not balanced or not checked.
Compounds:
- Fe(II)-[cytochrome c] (MNXM1090057; rheaG:10350)
- Fe(3+) (MNXM1370984; chebi:29034), Fe, charge 3, SMILES [Fe+3]
- Fe(III)-[cytochrome c] (MNXM1090881; rheaG:14399)
- Fe(2+) (MNXM1370983; chebi:29033), Fe, charge 2, SMILES [Fe+2]
EC numbers: 1.9.98.1 (Transferred entry: 1.16.2.1)

The same reaction in each source database:
- Rhea 15617: Fe(3+) + Fe(II)-[cytochrome c] = Fe(2+) + Fe(III)-[cytochrome c]
